Riboflavin biosynthesis in Methanocaldococcus vulcanius (strain ATCC 700851 / DSM 12094 / M7) (Methanococcus vulcanius)

Class: Cofactor biosynthesis

Member: 2-amino-5-formylamino-6-ribosylaminopyrimidin-4(3H)-one 5'-monophosphate deformylase, gene arfB (Metvu_0787), UniProt C9RGE3, EC 3.5.1.102
  2-amino-5-formylamino-6-(5-phospho-D-ribosylamino)pyrimidin-4(3H)-one + H2O = 2,5-diamino-6-(1-D-ribosylamino)pyrimidin-4(3H)-one 5'-phosphate + formate + H(+) [RHEA:27282]
  Cofactors: Fe(2+), Zn(2+)
  Function: Catalyzes the hydrolysis of the formamide of 2-amino-5-formylamino-6-ribosylamino-4(3H)-pyrimidinone 5'-monophosphate (FAPy) to form 2,5-diamino-6-ribosylamino-4(3H)-pyrimidinone 5'-phosphate (APy).
  Evidence for the pathway: by sequence model
